Organism: Vaccinia virus Copenhagen
Specific function: This protein may be responsible for resistance to alpha-amanitin.
Domains: Ank (PF00023)

## Associated metabolites
alpha-amanitin

## References
PMID 2219722

Protein: Ankyrin repeat protein M1 (gene OPG037, UniProt P20640, HMDBP12429)